# Precursor Cell Lymphoblastic Leukemia Lymphoma
Organism: Homo sapiens
Source: DisGeNet, disease

Members (58):
- ABCB1, ABL1, ARID5B, ARNT, BCR, CASP8, CDK6, CDKN2A, CEBPE, CREBBP, CRLF2, CYP1A2, CYP1B1, CYP2C8, DUX4, EP300, EPHX1, ERG, ETV6, FLT3, FPGS, GNB1, HCK, HLF, HOXD4, IDH1, IKZF1, IKZF2, IKZF3, IL7R, JAK1, JAK2, JAK3, KMT2A, MTHFR, MTRR, NAT2, NBN, NOTCH2, NQO1, NSD2, NT5C2, NUP214, P2RY8, PAG1, PAX5, PRDM14, RB1, RUNX1, SETD2
- SH2B3, SLC19A1, TAL1, TAL2, TCF3, TP53, VPREB1, XRCC1